anol (cpd25907) in ModelSEED biochemistry

formula C9H10O, charge 0, mass 134.0; SMILES C/C=C/c1ccc(O)cc1; InChIKey UMFCIIBZHQXRCJ-NSCUHMNNSA-N

Synonyms: (E)-1-(4-hydroxyphenyl)propene; (E)-4-Hydroxypropenylbenzene; (E)-4-Propenylphenol; 4-[(1E)-prop-1-en-1-yl]phenol; 4-hydroxy-1-propenylbenzene; t-anol; trans-anol; E-anol

KEGG C20464; MetaCyc CPD-9933; ChEBI 73343

Formed in:
- NADPH + coumaryl acetate => NADP + Acetate + anol (rxn21589, EC 1.1.1.-)
- NADPH + H+ + p-Coumaryl alcohol => H2O + NADP + anol (rxn28485)
Consumed in:
- S-Adenosyl-L-methionine + anol <=> S-Adenosyl-homocysteine + H+ + Anethole (rxn25495)